Organism: Rattus norvegicus
Source: CORUM 5.0

Subunits:
1. Axin1
2. Ctnnb1

Complex: Axin-beta-catenin complex